# xylitol:NADP+ oxidoreductase
KEGG reaction R01431

Equation:
Xylitol + NADP+ <=> D-Xylose + NADPH + H+

Compounds:
NADPH (C00005, C21H30N7O17P3)
NADP+ (C00006, C21H29N7O17P3)
H+ (C00080, H)
D-Xylose (C00181, C5H10O5)
Xylitol (C00379, C5H12O5)

Substrate-product pairs:
NADPH / NADP+ (RC00001)
D-Xylose / Xylitol (RC00133)

Pathways:
Pentose and glucuronate interconversions (map00040)
Metabolic pathways (map01100)

Enzymes:
aldose reductase (EC 1.1.1.21)
D-xylose reductase [NAD(P)H] (EC 1.1.1.307)
D-xylose reductase (NADPH) (EC 1.1.1.431)

Orthologs:
aldehyde reductase (AKR1B, K00011): human AKR1B1, AKR1B15, AKR1B10
D-xylose reductase (XYL1, XYRA, K17743): budding yeast GRE3
D-xylose/L-arabinose reductase (NADPH) (XYRB, K26066)

Cross-references:
RHEA: 27448
